Increase, Reactive oxygen species leads to Increase, Extracellular matrix deposition
Key event relationship 2324, AOP-Wiki
Upstream event: Increase, Reactive oxygen species
Downstream event: Increase, Extracellular matrix deposition

Part of:
- Inhibition of Angiotensin-converting enzyme 2 leading to liver fibrosis (AOP 383)